Type: antibody

Targets:
CD20 (membrane-spanning 4-domains, subfamily A, member 1) [MS4A1] (antibody, binding, selective; pKd 8.0; human; PMID 29296544)
Fc alpha receptor [FCAR] (antibody, binding, selective; pKd 8.5; human; PMID 29296544)

Ligand: BsAb (CD89-CD20)